Causal activity model. Organism: Saccharomyces cerevisiae S288C.

1. ATP phosphoribosyltransferase activity, enabled by HIS1 [automatically integrated combinatorial: GO_REF:0000123]
   hydron + ATP(4-) + 5-O-phosphonato-alpha-D-ribofuranosyl diphosphate(5-) => diphosphoric acid + 1-(5-phospho-beta-D-ribosyl)-ATP [GO_REF:0000123]
   occurs in: cytosol [GO_REF:0000123]
   part of: L-histidine biosynthetic process [GO_REF:0000123]
   provides input for step 2 (HIS4 phosphoribosyl-ATP diphosphatase activity) [automatically integrated combinatorial: GO_REF:0000123]
2. phosphoribosyl-ATP diphosphatase activity, enabled by HIS4 [automatically integrated combinatorial: GO_REF:0000123]
   water + 1-(5-phospho-beta-D-ribosyl)-ATP => hydron + diphosphoric acid + 1-(5-phosphonato-beta-D-ribosyl)-5'-AMP(4-) [GO_REF:0000123]
   occurs in: cytosol [GO_REF:0000123]
   part of: L-histidine biosynthetic process [GO_REF:0000123]
   provides input for step 3 (HIS4 phosphoribosyl-AMP cyclohydrolase activity) [automatically integrated combinatorial: GO_REF:0000123]
3. phosphoribosyl-AMP cyclohydrolase activity, enabled by HIS4 [automatically integrated combinatorial: GO_REF:0000123]
   water + 1-(5-phosphonato-beta-D-ribosyl)-5'-AMP(4-) => 1-(5-phospho-beta-D-ribosyl)-5-[(5-phospho-beta-D-ribosylamino)methylideneamino]imidazole-4-carboxamide(4-) [GO_REF:0000123]
   occurs in: cytosol [GO_REF:0000123]
   part of: L-histidine biosynthetic process [GO_REF:0000123]
   provides input for step 4 (HIS6 1-(5-phosphoribosyl)-5-[(5-phosphoribosylamino)methylideneamino]imidazole-4-carboxamide isomerase activity) [automatically integrated combinatorial: GO_REF:0000123]
4. 1-(5-phosphoribosyl)-5-[(5-phosphoribosylamino)methylideneamino]imidazole-4-carboxamide isomerase activity, enabled by HIS6 [automatically integrated combinatorial: GO_REF:0000123]
   1-(5-phospho-beta-D-ribosyl)-5-[(5-phospho-beta-D-ribosylamino)methylideneamino]imidazole-4-carboxamide(4-) => 5-[(5-phospho-1-deoxy-D-ribulos-1-ylimino)methylamino]-1-(5-phospho-beta-D-ribosyl)imidazole-4-carboxamide(4-) [GO_REF:0000123]
   occurs in: cytosol [GO_REF:0000123]
   part of: L-histidine biosynthetic process [GO_REF:0000123]
   provides input for step 5 (HIS7 activity) [automatically integrated combinatorial: GO_REF:0000123]
5. activity of HIS7 [automatically integrated combinatorial: GO_REF:0000123]
   L-glutamine zwitterion + 5-[(5-phospho-1-deoxy-D-ribulos-1-ylimino)methylamino]-1-(5-phospho-beta-D-ribosyl)imidazole-4-carboxamide(4-) => hydron + L-glutamate(1-) + D-erythro-1-(imidazol-4-yl)glycerol 3-phosphate(2-) + 5-amino-1-(5-phospho-D-ribosyl)imidazole-4-carboxamide(2-) [GO_REF:0000123]
   occurs in: cytosol [GO_REF:0000123]
   part of: L-histidine biosynthetic process [GO_REF:0000123]
   provides input for step 6 (HIS3 imidazoleglycerol-phosphate dehydratase activity) [automatically integrated combinatorial: GO_REF:0000123]
6. imidazoleglycerol-phosphate dehydratase activity, enabled by HIS3 [automatically integrated combinatorial: GO_REF:0000123]
   D-erythro-1-(imidazol-4-yl)glycerol 3-phosphate(2-) => water + 3-(imidazol-4-yl)-2-oxopropyl phosphate(2-) [GO_REF:0000123]
   occurs in: cytosol [GO_REF:0000123]
   part of: L-histidine biosynthetic process [GO_REF:0000123]
   provides input for step 7 (HIS5 L-histidinol-phosphate:2-oxoglutarate transaminase activity) [automatically integrated combinatorial: GO_REF:0000123]
7. L-histidinol-phosphate:2-oxoglutarate transaminase activity, enabled by HIS5 [automatically integrated combinatorial: GO_REF:0000123]
   L-glutamate(1-) + 3-(imidazol-4-yl)-2-oxopropyl phosphate(2-) => 2-oxoglutarate(2-) + L-histidinol phosphate(1-) [GO_REF:0000123]
   occurs in: cytosol [GO_REF:0000123]
   part of: L-histidine biosynthetic process [GO_REF:0000123]
   provides input for step 8 (HIS2 histidinol-phosphatase activity) [automatically integrated combinatorial: GO_REF:0000123]
8. histidinol-phosphatase activity, enabled by HIS2 [automatically integrated combinatorial: GO_REF:0000123]
   water + L-histidinol phosphate(1-) => hydrogenphosphate + L-histidinol(1+) [GO_REF:0000123]
   occurs in: cytosol [GO_REF:0000123]
   part of: L-histidine biosynthetic process [GO_REF:0000123]
   provides input for step 9 (HIS4 activity) [automatically integrated combinatorial: GO_REF:0000123]
9. activity of HIS4 [automatically integrated combinatorial: GO_REF:0000123]
   NAD(1-) + L-histidinol(1+) => hydron + NADH(2-) + L-histidinal(1+) [GO_REF:0000123]
   occurs in: cytosol [GO_REF:0000123]
   part of: L-histidine biosynthetic process [GO_REF:0000123]
   provides input for step 10 (HIS4 activity) [automatically integrated combinatorial: GO_REF:0000123]
10. activity of HIS4 [automatically integrated combinatorial: GO_REF:0000123]
   water + NAD(1-) + L-histidinal(1+) => hydron + L-histidine zwitterion + NADH(2-) [GO_REF:0000123]
   occurs in: cytosol [GO_REF:0000123]
   part of: L-histidine biosynthetic process [GO_REF:0000123]

Gene products: HIS1, HIS2, HIS3, HIS4, HIS5, HIS6, HIS7

Model: L-histidine biosynthesis